iECs_1301: Lipopolysaccharide Biosynthesis / Recycling
Organism: Escherichia coli O157:H7 str. Sakai
56 reactions and 43 genes.

- ATP [cytosol] + Core oligosaccharide lipid A [cytosol] + H2O [cytosol] -> ADP [cytosol] + Core oligosaccharide lipid A [periplasm] + H+ [cytosol] + Phosphate [cytosol]. Core oligosaccharide lipid A transport via ABC system (periplasm), encoded by ECs0997.
- Core oligosaccharide lipid A + Undecaprenyl diphosphate -> Core oligosaccharide lipid A diphosphate + Undecaprenyl phosphate in the periplasm. Lipid A core kinase (periplasm), encoded by ECs3066.
- ATP [cytosol] + Core oligosaccharide lipid A diphosphate [periplasm] + H2O [cytosol] -> ADP [cytosol] + Core oligosaccharide lipid A diphosphate [extracellular space] + H+ [cytosol] + Phosphate [cytosol]. Core oligosaccharide lipid A diphosphate transport via ABC system (periplasm to extracellular), encoded by ECs4079 and ECs4080 and ECs4078 and ECs5238 and ECs5239.
- Undecaprenyl phosphate [periplasm] -> Undecaprenyl phosphate [cytosol]. Undecaprenyl phosphate transport (cytoplasm to periplasm), no gene assigned.
- Undecaprenyl phosphate + Uridine 5''-diphospho-{beta}-4-deoxy-4-formamido-L-arabinose -> Undecaprenyl phosphate-4-amino-4-formyl-L-arabinose + UDP in the cytosol. Undecaprenyl phosphate-L-Ara4FN transferase, encoded by ECs3142.
- H2O + Undecaprenyl phosphate-4-amino-4-formyl-L-arabinose -> Formate + Undecaprenyl phosphate-4-amino-4-deoxy-L-arabinose in the cytosol. Undecaprenyl phosphate-L-Ara4FN formylase, encoded by ECs3144.
- Undecaprenyl phosphate-4-amino-4-deoxy-L-arabinose [cytosol] -> Undecaprenyl phosphate-4-amino-4-deoxy-L-arabinose [periplasm]. Transport (cytoplasm to periplasm), encoded by ECs5486 and ECs3146.
- Core oligosaccharide lipid A + Undecaprenyl phosphate-4-amino-4-deoxy-L-arabinose -> 4-Amino-4-deoxy-L-arabinose modified core oligosaccharide lipid A + Undecaprenyl phosphate in the periplasm. 4-amino-4-deoxy-L-arabinotransferase (LPS lipid A modification, periplasmic face of membrane)), encoded by ECs3145.
- 4-Amino-4-deoxy-L-arabinose modified core oligosaccharide lipid A [periplasm] + ATP [cytosol] + H2O [cytosol] -> 4-Amino-4-deoxy-L-arabinose modified core oligosaccharide lipid A [extracellular space] + ADP [cytosol] + H+ [cytosol] + Phosphate [cytosol]. Arabinose modified core oligosaccharide lipid A transport via ABC system (periplasm to extracellular), encoded by ECs4079 and ECs4080 and ECs4078 and ECs5238 and ECs5239.
- ATP [cytosol] + Core oligosaccharide lipid A [periplasm] + H2O [cytosol] -> ADP [cytosol] + Core oligosaccharide lipid A [extracellular space] + H+ [cytosol] + Phosphate [cytosol]. Core oligosaccharide lipid A transport via ABC system (periplasm to extracellular), encoded by ECs4079 and ECs4080 and ECs4078 and ECs5238 and ECs5239.
- Core oligosaccharide lipid A + H+ + Hexadecanoate (n-C16:0) -> H2O + Hepta-acylated core oligosaccharide lipid A (E. coli) in the extracellular space. Core oligosaccharide lipid A:hexadecanoate transferase (n-C16:0) (extracellular membrane), encoded by ECs0661.
- ATP [cytosol] + (enterobacterial common antigen)x4 core oligosaccharide lipid A [periplasm] + H2O [cytosol] -> ADP [cytosol] + (enterobacterial common antigen)x4 core oligosaccharide lipid A [extracellular space] + H+ [cytosol] + Phosphate [cytosol]. Enterobacterial common antigen (x4) core oligosaccharide lipid A transport via ABC system (periplasm to extracellular), encoded by ECs4079 and ECs4080 and ECs4078 and ECs5238 and ECs5239.
- Undecaprenyl-diphospho N-acetylglucosamine-N-acetylmannosaminuronate-N-acetamido-4,6-dideoxy-D-galactose [cytosol] -> Undecaprenyl-diphospho N-acetylglucosamine-N-acetylmannosaminuronate-N-acetamido-4,6-dideoxy-D-galactose [periplasm]. Enterobacterial common antigen transferase (flippase, cytoplasm to periplasm), encoded by ECs4725.
- 2 Undecaprenyl-diphospho N-acetylglucosamine-N-acetylmannosaminuronate-N-acetamido-4,6-dideoxy-D-galactose -> (enterobacterial common antigen)x2 undecaprenyl-diphosphate + H+ + Undecaprenyl diphosphate in the periplasm. Enterobacterial common antigen polymerase (periplasm), encoded by ECs4727 and ECs4718.
- (enterobacterial common antigen)x2 undecaprenyl-diphosphate + Undecaprenyl-diphospho N-acetylglucosamine-N-acetylmannosaminuronate-N-acetamido-4,6-dideoxy-D-galactose -> (enterobacterial common antigen)x3 undecaprenyl-diphosphate + H+ + Undecaprenyl diphosphate in the periplasm. Enterobacterial common antigen polymerase (periplasm), encoded by ECs4727 and ECs4718.
- (enterobacterial common antigen)x3 undecaprenyl-diphosphate + Undecaprenyl-diphospho N-acetylglucosamine-N-acetylmannosaminuronate-N-acetamido-4,6-dideoxy-D-galactose -> (enterobacterial common antigen)x4 undecaprenyl-diphosphate + H+ + Undecaprenyl diphosphate in the periplasm. Enterobacterial common antigen polymerase (periplasm), encoded by ECs4727 and ECs4718.
- Inner core oligosaccharide lipid A (E coli) + UDPglucose -> Glucosyl-inner core oligosaccharide lipid A + H+ + UDP in the cytosol. Glucosyltransferase I (LPS core synthesis), encoded by ECs4506.
- D-Arabinose 5-phosphate + H2O + Phosphoenolpyruvate -> 3-Deoxy-D-manno-octulosonate 8-phosphate + Phosphate in the cytosol. 3-deoxy -D-manno-octulosonic -acid 8-phosphate synthase (EC 2.5.1.55), encoded by ECs1720.
- H2O + 3-Deoxy-D-manno-octulosonate 8-phosphate -> 3-Deoxy-D-manno-2-octulosonate + Phosphate in the cytosol. 3-deoxy-manno-octulosonate-8-phosphatase (EC 3.1.3.45), encoded by ECs4077.
- CTP + 3-Deoxy-D-manno-2-octulosonate -> CMP-3-deoxy-D-manno-octulosonate + Diphosphate in the cytosol. 3-deoxy-manno-octulosonate cytidylyltransferase (EC 2.7.7.38), encoded by ECs1001.
- CMP-3-deoxy-D-manno-octulosonate + 2,3,2'3'-Tetrakis(beta-hydroxymyristoyl)-D-glucosaminyl-1,6-beta-D-glucosamine 1,4'-bisphosphate -> CMP + H+ + KDO-lipid IV(A) in the cytosol. 3-deoxy-D-manno-octulosonic acid transferase (EC 2.4.99.12), encoded by ECs4508.
- CMP-3-deoxy-D-manno-octulosonate + KDO-lipid IV(A) -> CMP + H+ + KDO(2)-lipid IV(A) in the cytosol. 3-deoxy-D-manno-octulosonic acid transferase (EC 2.4.99.13), encoded by ECs4508.
- Dodecanoyl-ACP (n-C12:0ACP) + KDO(2)-lipid IV(A) -> Acyl carrier protein + KDO(2)-lipid IV(A) with laurate in the cytosol. Endotoxin Synthesis (lauroyl transferase) (EC 2.3.1.241), encoded by ECs1432.
- (R)-3-Hydroxytetradecanoyl-[acyl-carrier protein] + UDP-N-acetyl-D-glucosamine <-> Acyl carrier protein + UDP-3-O-(3-hydroxytetradecanoyl)-N-acetylglucosamine in the cytosol. UDP-N-acetylglucosamine acyltransferase (EC 2.3.1.129), encoded by ECs1472 and ECs0183.
- H2O + UDP-3-O-(3-hydroxytetradecanoyl)-N-acetylglucosamine -> Acetate + UDP-3-O-(3-hydroxytetradecanoyl)-D-glucosamine in the cytosol. UDP-3-O-acetylglucosamine deacetylase (EC 3.5.1.108), encoded by ECs0100.
- (R)-3-Hydroxytetradecanoyl-[acyl-carrier protein] + UDP-3-O-(3-hydroxytetradecanoyl)-D-glucosamine -> Acyl carrier protein + H+ + UDP-2,3-bis(3-hydroxytetradecanoyl)glucosamine in the cytosol. UDP-3-O-(3-hydroxymyristoyl)glucosamine acyltransferase (EC 2.3.1.191), encoded by ECs0181.
- 2,3-Bis(3-hydroxytetradecanoyl)-beta-D-glucosaminyl 1-phosphate + UDP-2,3-bis(3-hydroxytetradecanoyl)glucosamine -> H+ + Lipid A Disaccharide + UDP in the cytosol. Lipid A disaccaride synthase (EC 2.4.1.182), encoded by ECs0184.
- ATP + Lipid A Disaccharide -> ADP + H+ + 2,3,2'3'-Tetrakis(beta-hydroxymyristoyl)-D-glucosaminyl-1,6-beta-D-glucosamine 1,4'-bisphosphate in the cytosol. Tetraacyldisaccharide 4'kinase (EC 2.7.1.130), encoded by ECs0998.
- H2O + UDP-2,3-bis(3-hydroxytetradecanoyl)glucosamine -> 2 H+ + 2,3-Bis(3-hydroxytetradecanoyl)-beta-D-glucosaminyl 1-phosphate + UMP in the cytosol. UDP-sugar hydrolase (EC 3.6.1.54), encoded by ECs0586.
- KDO(2)-lipid IV(A) with laurate + Myristoyl-ACP (n-C14:0ACP) -> Acyl carrier protein + KDO(2)-lipid (A) in the cytosol. Endotoxin Synthesis (myristoyl transferase) (EC 2.3.1.243), encoded by ECs2565.
- ADP-L-glycero-D-manno-heptose + KDO(2)-lipid (A) -> ADP + H+ + Heptosyl-kdo2-lipidA in the cytosol. Heptosyltransferase I (LPS core synthesis) (EC 2.4), encoded by ECs4499.
- ADP-L-glycero-D-manno-heptose + Heptosyl-kdo2-lipidA -> ADP + H+ + Heptosyl-heptosyl-kdo2-lipidA in the cytosol. Heptosyltransferase II (LPS core synthesis) (EC 2), encoded by ECs4498.
- ATP + Heptosyl-heptosyl-kdo2-lipidA -> ADP + H+ + Phospho-heptosyl-heptosyl-kdo2-lipidA in the cytosol. LPS heptose kinase I (LPS core synthesis), encoded by ECs4505.
- ADP-L-glycero-D-manno-heptose + Phospho-heptosyl-heptosyl-kdo2-lipidA -> ADP + H+ + Heptosyl-phospho-heptosyl-heptosyl-kdo2-lipidA in the cytosol. Heptosyltransferase III (LPS core synthesis), encoded by ECs4507.
- ATP [cytosol] + H2O [cytosol] + KDO(2)-lipid (A) [cytosol] -> ADP [cytosol] + H+ [cytosol] + KDO(2)-lipid (A) [periplasm] + Phosphate [cytosol]. Lipid A transport via ABC system (periplasm), encoded by ECs0997.
- ATP [cytosol] + H2O [cytosol] + KDO(2)-lipid (A) [periplasm] -> ADP [cytosol] + H+ [cytosol] + KDO(2)-lipid (A) [extracellular space] + Phosphate [cytosol]. Lipid A transport via ABC system (periplasm to extracellular), encoded by ECs4079 and ECs4080 and ECs4078 and ECs5238 and ECs5239.
- H+ + Hexadecanoate (n-C16:0) + KDO(2)-lipid (A) -> H2O + Hepta-acylated KDO(2)-lipid (A) in the extracellular space. Lipid A:hexadecanoate transferase (n-C16:0) (extracellular membrane), encoded by ECs0661.
- KDO(2)-lipid (A) + Phosphatidylethanolamine (dihexadec-9enoyl, n-C16:1) -> 1,2-Diacyl-sn-glycerol (dihexadec-9-enoyl, n-C16:1) + Phosphoethanolamine KDO(2)-lipid (A) in the periplasm. Phosphoethanolamine transferase (c-C16:1), encoded by ECs4425.
- ATP [cytosol] + Phosphoethanolamine KDO(2)-lipid (A) [periplasm] + H2O [cytosol] -> ADP [cytosol] + Phosphoethanolamine KDO(2)-lipid (A) [extracellular space] + H+ [cytosol] + Phosphate [cytosol]. Phosphoethanolamine lipid A transport via ABC system (periplasm to extracellular), encoded by ECs4079 and ECs4080 and ECs4078 and ECs5238 and ECs5239.
- KDO(2)-lipid (A) + Phosphatidylethanolamine (dioctadec-11-enoyl, n-C18:1) -> 1,2-Diacyl-sn-glycerol (dioctadec-11-enoyl, n-C18:1) + Phosphoethanolamine KDO(2)-lipid (A) in the periplasm. Phosphoethanolamine transferase (c-C16:1), encoded by ECs4425.
- Cis-hexadec-9-enoyl-[acyl-carrier protein] (n-C16:1) + KDO(2)-lipid IV(A) -> Acyl carrier protein + KDO(2)-lipid IV(A) with palmitoleoyl in the cytosol. Endotoxin Synthesis (palmitoleoyl ACP), encoded by ECs3258.
- KDO(2)-lipid IV(A) with palmitoleoyl + Myristoyl-ACP (n-C14:0ACP) -> Acyl carrier protein + Cold adapted KDO(2)-lipid (A) in the cytosol. Endotoxin Synthesis (myristoyl transferase), encoded by ECs2565.
- ATP [cytosol] + H2O [cytosol] + Cold adapted KDO(2)-lipid (A) [cytosol] -> ADP [cytosol] + H+ [cytosol] + Cold adapted KDO(2)-lipid (A) [periplasm] + Phosphate [cytosol]. Lipid (cold) A transport via ABC system (periplasm), encoded by ECs0997.
- ATP [cytosol] + H2O [cytosol] + Cold adapted KDO(2)-lipid (A) [periplasm] -> ADP [cytosol] + H+ [cytosol] + Cold adapted KDO(2)-lipid (A) [extracellular space] + Phosphate [cytosol]. Cold lipid A transport via ABC system (periplasm to extracellular), encoded by ECs4079 and ECs4080 and ECs4078 and ECs5238 and ECs5239.
- ATP [cytosol] + H2O [cytosol] + KDO(2)-lipid IV(A) [periplasm] -> ADP [cytosol] + H+ [cytosol] + KDO(2)-lipid IV(A) [extracellular space] + Phosphate [cytosol]. KDO(2)-lipid IV A transport via ABC system (periplasm to extracellular), encoded by ECs4079 and ECs4080 and ECs4078 and ECs5238 and ECs5239.
- ATP [cytosol] + H2O [cytosol] + (O16 antigen)x4 core oligosaccharide lipid A [periplasm] -> ADP [cytosol] + H+ [cytosol] + (O16 antigen)x4 core oligosaccharide lipid A [extracellular space] + Phosphate [cytosol]. O16 antigen (x4) core oligosaccharide lipid A transport via ABC system (periplasm to extracellular), encoded by ECs4079 and ECs4080 and ECs4078 and ECs5238 and ECs5239.
- Acetyl-CoA + Rhamanosyl-N-acetylglucosamyl-undecaprenyl diphosphate -> O-acetyl-rhamanosyl-N-acetylglucosamyl-undecaprenyl diphosphate + CoA in the cytosol. Rhamanosyl-N-acetylglucosamyl-undecaprenyl diphosphate O-acetyltransferase (LPS O16 antigen biosynthesis), encoded by wbbJ.
- Galactofuranosyl-glucosyl-O-acetyl-rhamanosyl-N-acetylglucosamyl-undecaprenyl diphosphate + UDPglucose -> H+ + O16 antigen undecaprenyl diphosphate + UDP in the cytosol. Glucosyltransferase II (LPS O16 antigen biosynthesis), no gene assigned.
- Sedoheptulose 7-phosphate -> D-Glycero-D-manno-heptose 7-phosphate in the cytosol. Sedoheptulose 7-phosphate isomerase (EC 5.3.1.28), encoded by ECs0249.
- ATP + D-Glycero-D-manno-heptose 7-phosphate -> ADP + D-Glycero-D-manno-heptose 1,7-bisphosphate + H+ in the cytosol. D-glycero-D-manno-heptose 7-phosphate kinase, encoded by ECs3935.
- D-Glycero-D-manno-heptose 1,7-bisphosphate + H2O -> D-Glycero-D-manno-heptose 1-phosphate + Phosphate in the cytosol. D-glycero-D-manno-heptose 1,7-bisphosphate phosphatase, encoded by ECs0202.
- ATP + D-Glycero-D-manno-heptose 1-phosphate + H+ -> ADP-D-glycero-D-manno-heptose + Diphosphate in the cytosol. D-glycero-D-manno-hepose 1-phosphate adenyltransferase (EC 2.7.7.70), encoded by ECs3935.
- ADP-D-glycero-D-manno-heptose -> ADP-L-glycero-D-manno-heptose in the cytosol. ADP-D-glycero-D-manno-heptose epimerase (EC 5.1.3.20), encoded by ECs4497.
- NAD+ + UDP-D-glucuronate -> CO2 + NADH + UDP-4-keto-pyranose in the cytosol. UDP-glucuronate C-4'' decarboxylase (EC 1.1.1.305), encoded by ECs3143.
- L-Glutamate + UDP-4-keto-pyranose <-> 2-Oxoglutarate + Uridine 5''-diphospho-{beta}-4-deoxy-4-amino-L-arabinose in the cytosol. UDP-4''-ketopentose:UDP-4-amino-4-deoxy-L-arabinose aminotransferase (EC 2.6.1.87), encoded by ECs3141.
- 10-Formyltetrahydrofolate + Uridine 5''-diphospho-{beta}-4-deoxy-4-amino-L-arabinose -> H+ + 5,6,7,8-Tetrahydrofolate + Uridine 5''-diphospho-{beta}-4-deoxy-4-formamido-L-arabinose in the cytosol. UDP-L-Ara4N formyltransferase (EC 2.1.2.13), encoded by ECs3143.

Genes: ECs4079, ECs4080, ECs4078, ECs5238, ECs5239, ECs4497, ECs3066, ECs0997, ECs4727, ECs4718, ECs4725, ECs1432, ECs2565, ECs3258, ECs4506, ECs3935, ECs0202, ECs4505, ECs4499, ECs4498, ECs4507, ECs1001, ECs4077, ECs1720, ECs3145, ECs0661, ECs0184, ECs4508, wbbJ, ECs4425, ECs0249, ECs0998, ECs0181, ECs1472, ECs0183, ECs3143, ECs0586, ECs3141, ECs0100, ECs5486, ECs3146, ECs3144, ECs3142